# Toll-like receptor
Organism: Homo sapiens
Source: UniProt family, family

Members (11):
CD180, TLR1, TLR10, TLR2, TLR3, TLR4, TLR5, TLR6, TLR7, TLR8, TLR9